Text mining of the figure suggests these Homo sapiens genes: WNT2, WNT6, NFKB1, WNT1, WNT3, WNT4, WNT5A, WNT9B, WNT5B, WNT16, WNT10B, WNT3A, WNT10A, WNT7B, WNT7A, WNT9A, WNT2B, WNT8B, WNT11, WNT8A, TP53

Caption: Shift in the balance of pro-male and pro-female pathways will determine direction of gonad differentiation in zebrafish. Three major developmental pathways (Tp53-apoptosis, NF-кB and canonical Wnt) have been shown to participate in the process. The number of germ cells also has a profound effect on the final outcome (data not shown). In the males (left), numbers of primary oocytes originating from the ‘juvenile ovary’ are low, tp53 is upregulated, apoptotic processes are fully active and the NF-кB as well as canonical Wnt signaling pathways are both downregulated. The hormonal balance is shifted toward maleness. In the females (right), the number of primary oocytes originating from the ‘juvenile ovary’ is high, the NF-кB pathway and canonical Wnt signaling pathways are both upregulated, whereas tp53 is downregulated. Apoptosis is inhibited and the hormonal balance is shifted toward femaleness. The timing and causative effects of these processes are not fully understood.
Paper: Zebrafish sex: a complicated affair. Woei Chang Liew, et al. Brief Funct Genomics. 2014 Mar;13(2):172-187. PMC3954038, F5
Pathway figure: Shift in the balance of pro-male and pro-female pathways will determine direction of gonad differentiation in zebrafish
